IRF2BPL: pathway-derived functional interactions
Reactome functional interaction network. Organism: Homo sapiens.

IRF2BPL is acted on by [expression control] E2F1, FOXA1, FOXA2, MAFF, MAFK, NR3C1.